RAB28 (RAB28, member RAS oncogene family)
Signalling relations curated in SPIKE. Organism: Homo sapiens.

Member of: Rab GTPases (family)